ANKRD13B (ankyrin repeat domain 13B)
Signalling relations curated in SPIKE. Organism: Homo sapiens.

- Interacts with: RPLP1 (Y2H) [PMID 16169070, 17145710]